4,5alpha-dihydrocortisone (Homo sapiens): relations recorded in HumanCyc
The pairs below are inferred automatically from reactions and complexes. Any citations are for those, not for the pair itself.

4,5alpha-dihydrocortisone is produced from cortisone.